Pathway figure: Pancreatic Stellate Cell-Derived Exosomes in Pancreatic Cancer-Related Diabetes: A Novel Hypothesis
Paper: Role of Pancreatic Stellate Cell-Derived Exosomes in Pancreatic Cancer-Related Diabetes: A Novel Hypothesis. Chamini J. Perera, et al. Cancers (Basel). 2021 Oct;13(20):5224. PMC8534084, F1
Possible Homo sapiens genes, matched automatically to the figure's text: FCGRT, GRB2, SHC1, SHC2, SHC3, SHC4, INSR, IGF1R, INSRR, IARS1, IRS1, IRS2, IRS4, PIK3CA, PIK3CB, PIK3CD, PIK3CG, PIK3R3, PIK3R4, PIK3R5, PIK3R6, PIK3R1, PIK3R2, AKT1, AKT2, AKT3, SLC2A1

Caption: Insulin signalling pathway. Upon binding with insulin, the insulin receptor (INSR) autophosphorylates and recruits various substrates. The two major arms of insulin signalling are mitogenic (initiated by Growth factor receptor-bound protein 2 (GRB2) and Src homology and collagen (SHC)) and metabolic (initiated by insulin receptor substrate (IRS) proteins). In the metabolic pathway, phosphorylated IRS activates phosphoinositide-3-kinase (PI3K) with subsequent phosphorylation of protein kinase B (AKT). The glucose transporters (GLUTs) are the main insulin-responsive glucose carriers that transport glucose between the cell membrane and intracellular organelles. The mitogenic pathway regulates cell growth, proliferation and gene expression, while the metabolic pathway regulates cell survival, proliferation, lipid, glycogen and protein synthesis (figure adapted from Peterson et al. [] and modified by the authors).
